Reaction class: C1a-C1a:C1z+*-*+C2c:*-*; C1a-C1a:C1z+*-*+C2c:*-*; C1c-C2c:*-*:C1a+C1b+C1y-C1a+C1b+C2b; C1x-C1a:C1z-*:C1z-C2c; C1y-C2b:C1z-*:C1c+C1x-C2c+C1b; C1y-C2b:C1z-*:C1x+C1z-C1b+C2c; C1y-C2c:C1z+*-*+C1a:C1x+C1z-C1b+C2b; C1z-C1z:C1y+*-*+O2x:C1a+C1a+C1y-C1a+C1a+C1y; C1z-C2b:C1a+C1y-*+*:C1x+C1z-C1b+C2c; C1z-C2b:C1x+C1z-*+*:C1x+C1y-C1b+C2c; C1z-C2c:C1a+C1y+*-*+*+C1a:C1x+C1z-C1b+C2b; C1z-C2c:C1z-*:C1x+C1x+C1y-C1a+C1b+C2b; O1a-O2x:*-C1z:C1y-C1y
KEGG reaction class RC01582 (atom-type changes at the reaction centre, the different atoms and the matched atoms)

[Substrate-product pairs]
- (S)-2,3-Epoxysqualene / Cycloartenol

[Reactions]
- (S)-2,3-Epoxysqualene <=> Cycloartenol (R03200)

[Pathways]
- Steroid biosynthesis (rn00100)
- Metabolic pathways (rn01100)
- Biosynthesis of secondary metabolites (rn01110)

[Orthologs]
- cycloartenol synthase [EC:5.4.99.8] (K01853)
